3,4-Dihydroxyphenylethyleneglycol (cpd03306) in ModelSEED biochemistry

formula C8H10O4, charge 0, mass 170.0; SMILES OCC(O)c1ccc(O)c(O)c1; InChIKey MTVWFVDWRVYDOR-UHFFFAOYSA-N

Synonyms: (3,4-dihydroxyphenyl)ethylene glycol; (R)-3,4-dihydroxyphenylethyleneglycol; (R)-3,4-dihydroxyphenylglycol; (R)-4-(1,2-dihydroxyethyl)benzene-1,2-diol; (R)-dihydroxyphenylethylene glycol; 1-(3,4-dihydroxyphenyl)-1,2-ethanediol; 2-hydroxy-2-(3,4-dihydroxy)phenylethanol; 3,4-Dihydroxyphenylglycol

KEGG C05576; MetaCyc CPD-11878; ChEBI 1387; BiGG 34dhoxpeg

Consumed in:
- NAD + 3,4-Dihydroxyphenylethyleneglycol <=> NADH + H+ + 3,4-Dihydroxymandelaldehyde (rxn03333, EC 1.1.1.1)
- S-Adenosyl-L-methionine + 3,4-Dihydroxyphenylethyleneglycol <=> S-Adenosyl-homocysteine + H+ + 3-Methoxy-4-hydroxyphenylethyleneglycol (rxn03334, EC 2.1.1.6)